Heterotypic adhesion-induced mast cell activation
T Cell-Mediated Modulation of Mast Cell Function: Heterotypic Adhesion-Induced Stimulatory or Inhibitory Effects. Yoseph A. Mekori, et al. Front Immunol. 2012;3:6. PMC3342371, F1

Heterotypic adhesion-induced mast cell activation. Mast cells can be activated by physical contact with activated, but not resting, T cells and/or by microvesicles released from the latter. This contact involves adhesion molecules such as integrins, lymphotoxin β receptor, and other yet unspecified surface molecules. Contact with membranes, derived from activated T cells, stimulate ERK1/2 activation, causing the expression of cytokines, chemokines, and growth factors. On contact with T cell membranes, adenosine is formed and released. By binding to its specific A3 receptors, adenosine initiates a complex signaling cross-talk, whereby the A3R, by coupling to the G-protein Gi3, eventually contributes to ERK1/2 signaling. N-Ras but not K Ras may be involved in this pathway or be directly activated by a yet undisclosed pathway and results in sustained ERK activation that is associated with increased dwell time at the nucleus and with cytokine release. Adhesion to activated T cells also results in an early (preformed) TNF-α release that affects in an autocrine manner the expression and production of the granule-associated enzyme MMP-9.
